2-Me-Branched-234-Sat-FALD (cpd37012) in ModelSEED biochemistry

formula C5H9OR, charge 0; SMILES *CCC(C)C=O

Synonyms: a 2-methyl branched 2,3,4-saturated fatty aldehyde

MetaCyc 2-Me-Branched-234-Sat-FALD

Formed in:
- 2-OH-3-Methyl-Saturated-Fatty-Acyl-CoA <=> Formyl-CoA + 2-Me-Branched-234-Sat-FALD (rxn48025)
Consumed in:
- H2O + NAD + 2-Me-Branched-234-Sat-FALD <=> NADH + 2 H+ + 2-Me-Branched-234-Sat-FA (rxn41658)